Pathway figure: CGRP cellular pathway
Paper: Research Progress in Calcitonin Gene-Related Peptide and Bone Repair. Qichang Wang, et al. Biomolecules. 2023 May;13(5). PMC10216440, F2
Text mining of the figure suggests these Homo sapiens genes: RAMP1, SP7, RUNX2, ATF4

Caption: CGRP cellular pathway. CGRP transmits signals to the cell using the G protein-coupled receptor-CLR-RAMP1 dimer: 1. cAMP signaling pathway: activates the G protein and AC to increase the intracellular second messenger. cAMP concentration activates PKA and CREB and promotes mRNA transcription in the nucleus. 2. Phosphatidylinositol signaling pathway: by activating PLCβ1, hydrolyzing PIP2 to generate second messengers, IP3 and DAG. IP3 is gated with the IP3 ligand on the endoplasmic reticulum. Calcium channel binding elevates the intracellular Ca2+ concentration and activates various calcium ion-dependent proteins. DAG rivets on the cell membrane to activate PKC bound to the cell membrane. Moreover, intracellular free PKC can phosphorylate the serine/threonine residues of proteins and have a biological effect. AC is adenylate cyclase. cAMP is cyclic adenosine monophosphate, PKA is protein kinase A, CREB is cyclic adenosine monophosphate response element binding protein, PLCβ1 is the phospholipase C, β1, IP3 is inositol 1,4,5-triphosphate, DAG is the diacylglycerol, PIP2 is the phosphatidylinositol-4,5-bisphosphate, PKC is a protein kinase C, CGRP is a calcitonin gene-related peptide, CLR is a calcitonin gene-related Peptide receptor, RAMP1 is the receptor activity modifier protein 1, RCP is the receptor component protein, and ER is the endoplasmic reticulum
